Relations of Homo sapiens B4GALNT2 in Comparative Toxicogenomics Database, through Pathway Commons

B4GALNT2 is affected by CH-223191 [PMID 28655636]; benzo[a]pyrene [PMID 27901495]; fonofos [PMID 22847954]; parathion [PMID 22847954]; sodium arsenite [PMID 34032870, 37682722]; terbufos [PMID 22847954]; valproic acid [PMID 29154799].